MNXR205464: reaction in the MetaNetX namespace

Reaction: (9Z,12Z,15Z,18Z,21Z)-tetracosapentaenoyl-CoA (MNXM1104016) + (S)-carnitine (MNXM1105736) = CoA (MNXM727276) + Tetracosapentaenoyl carnitine (MNXM9139)
Mass and charge balanced.
Compounds:
- (9Z,12Z,15Z,18Z,21Z)-tetracosapentaenoyl-CoA (MNXM1104016; chebi:74083), C45H68N7O17P3S, charge -4, SMILES CC/C=C\C/C=C\C/C=C\C/C=C\C/C=C\CCCCCCCC(=O)SCCNC(=O)CCNC(=O)[C@H](O)C(C)(C)COP(=O)([O-])OP(=O)([O-])OC[C@H]1O[C@@H](N2C=NC3=C2N=CN=C3N)[C@H](O)[C@@H]1OP(=O)([O-])[O-]
- (S)-carnitine (MNXM1105736; chebi:11060), C7H15NO3, charge 0, SMILES C[N+](C)(C)C[C@@H](O)CC(=O)[O-]
- CoA (MNXM727276; chebi:57287), C21H32N7O16P3S, charge -4, SMILES CC(C)(COP(=O)([O-])OP(=O)([O-])OC[C@H]1O[C@@H](N2C=NC3=C2N=CN=C3N)[C@H](O)[C@@H]1OP(=O)([O-])[O-])[C@@H](O)C(=O)NCCC(=O)NCCS
- Tetracosapentaenoyl carnitine (MNXM9139; biggM:tetpent3crn), C31H51NO4, charge 0, SMILES CCC=CCC=CCC=CCC=CCC=CCCCCCCCC(=O)OC(CC(=O)[O-])C[N+](C)(C)C

The same reaction in each source database:
- VMH HMR_2923: L-Carnitine + tetracosapentaenoyl coenzyme A, n-3 => Coenzyme A + tetracosapentaenoyl carnitine
- VMH TETPENT3CPT1: L-Carnitine + tetracosapentaenoyl coenzyme A, n-3 => Coenzyme A + tetracosapentaenoyl carnitine
- VMH TETPENT3CPT2: Coenzyme A + tetracosapentaenoyl carnitine => L-Carnitine + tetracosapentaenoyl coenzyme A, n-3
